Reaction: [1-(2-amino-7-methyl-4-oxo-7,8-dihydro-3H-pteridin-6-yl)]ethyl-4-(beta-D-ribofuranosyl)aminobenzene 5'-phosphate (MNXM1100527) + diphosphate (MNXM11) = [1-(2-amino-7-methyl-4-oxo-7,8-dihydro-3H-pteridin-6-yl)]ethyl diphosphate (MNXM1100579) + 4-(beta-D-ribofuranosyl)aminobenzene 5'-phosphate (MNXM114455)
Mass and charge balanced.

The same reaction in each source database:
- MetaCyc: 4-(beta-D-ribofuranosyl)aminobenzene-5'-phosphate + [1-(2-amino-7-methyl-4-oxo-7,8-dihydro-3H-pteridin-6-yl)]ethyl diphosphate => [1-(2-amino-7-methyl-4-oxo-7,8-dihydro-3H-pteridin-6-yl)]ethyl-4-(beta-D-ribofuranosyl)aminobenzene 5'-phosphate + diphosphate
- ModelSEED: 4-(beta-D-ribofuranosyl)aminobenzene-5'-phosphate + [1-(2-amino-7-methyl-4-oxo-7,8-dihydro-3H-pteridin-6-yl)]ethyl diphosphate = PPi + [1-(2-amino-7-methyl-4-oxo-7,8-dihydro-3H-pteridin-6-yl)]ethyl-4-(beta-D-ribofuranosyl)aminobenzene 5'-phosphate

Names: 7,8-dihydropterin-6-yl-methyl-4-(beta-D-ribofuranosyl)aminobenzene 5'-phosphate synthase
EC numbers: 2.5.1.105 (7,8-dihydropterin-6-yl-methyl-4-(beta-D-ribofuranosyl)aminobenzene 5'-phosphate synthase)
Source identifiers: MetaCyc RXN-15734, ModelSEED rxn46822
MetaNetX MNXR119576
